Type II interferon signaling
Organism: Homo sapiens. WikiPathways WP619.
Classified as: Jak-Stat signaling pathway; type II interferon signaling pathway

Adapted from Raza et al. (2008). This pathway is initiated by IFNG binding to its receptor and a subsequent phosphorylation cascade involving a number of the JAK and STAT family of proteins. Several transcriptionally active complexes are formed (STAT1 homodimer, ISGF3 complex, STAT1:STAT1:IRF9 complex) and the pathway culminates with the transcriptional activation of target genes. [1]

Proteins on this pathway have targeted assays available via the CPTAC Assay Portal.

How the pathway is wired (the order is not curated; it follows the arrows of the diagram):
1. IFNGR1 leads to B
2. B leads to IFNGR2:JAK1:IFNGR1:JAK2 complex
3. IRF2 leads to IFNA (IFNA2)
4. IRF2 leads to IFNB1
5. IRF2 leads to HLA-B
6. IRF2 leads to NOS2A
7. IRF2 leads to OR
8. IRF2 leads to HIST2H4 (H4C14)
9. IRF2 leads to PSMB9
10. IRF2 leads to GBP1
11. IRF2 leads to TAP1
12. IRF2 leads to CIITA
13. OR leads to P
14. OR leads to &
15. P leads to IRF8 [P]
16. IRF8 [P] leads to HLA-B
17. IRF8 [P] leads to OR
18. IRF8 [P] leads to &
19. IRF8 [P] leads to G1P3 (IFI6)
20. OR leads to OAS1
21. & leads to OR
22. OR leads to G1P2 (ISG15)
23. & leads to IL1B
24. & leads to CYBB
25. IFNGR2 leads to B
26. JAK1 leads to B
27. IRF9 leads to B
28. B leads to 2xSTAT1:IRF9 complex
29. 2xSTAT1:IRF9 complex leads to T
30. T leads to 2xSTAT1:IRF9 complex
31. 2xSTAT1:IRF9 complex leads to OR
32. OR leads to IFNA (IFNA2)
33. OR leads to IFNB1
34. B leads to STAT1:(ISGF3) (IRF9):IRF9:STAT2 complex
35. STAT1:(ISGF3) (IRF9):IRF9:STAT2 complex leads to T
36. T leads to IRF9:(ISGF3) (IRF9):STAT1:STAT2 complex
37. IRF9:(ISGF3) (IRF9):STAT1:STAT2 complex leads to OR
38. IRF9:(ISGF3) (IRF9):STAT1:STAT2 complex leads to EIF2AK2
39. IRF9:(ISGF3) (IRF9):STAT1:STAT2 complex leads to CXCL10
40. IRF9:(ISGF3) (IRF9):STAT1:STAT2 complex leads to IFIT2
41. JAK2 leads to B
42. IFNG leads to O
43. O leads to 2xIFNG complex
44. 2xIFNG complex leads to B
45. B leads to IFNG:JAK1:JAK2:IFNGR1:IFNGR2 complex
46. IFNG:JAK1:JAK2:IFNGR1:IFNGR2 complex leads to AP
47. AP leads to [P] (IFNGR2:IFNGR1:JAK1:JAK2:IFNG complex)
48. [P] (IFNGR2:IFNGR1:JAK1:JAK2:IFNG complex) leads to -P
49. [P] (IFNGR2:IFNGR1:JAK1:JAK2:IFNG complex) leads to P
50. -P leads to IFNG:JAK1:JAK2:IFNGR1:IFNGR2 complex
51. P leads to STAT1 [P]
52. STAT1 [P] leads to B
53. STAT1 [P] leads to O
54. B leads to STAT1:STAT2 complex
55. STAT1:STAT2 complex leads to B
56. O leads to 2xSTAT1 complex
57. 2xSTAT1 complex leads to B
58. 2xSTAT1 complex leads to P
59. P leads to [P] (2xSTAT1 complex)
60. [P] (2xSTAT1 complex) leads to T
61. T leads to [P] (2xSTAT1 complex)
62. [P] (2xSTAT1 complex) leads to P
63. P leads to [P] [P] (2xSTAT1 complex)
64. [P] [P] (2xSTAT1 complex) leads to IRF1
65. [P] [P] (2xSTAT1 complex) leads to CXCL9
66. [P] [P] (2xSTAT1 complex) leads to ICAM1
67. STAT2 [P] leads to B
68. IRF8 leads to P
69. SOCS3 leads to OR
70. OR leads to AP
71. SOCS1 leads to OR
72. IRF4 leads to &
73. SPI1 leads to &
74. STAT1 leads to P
75. PTPN11 leads to -P
76. PTP (REG1A) leads to P
77. PRKCD leads to P

Members (37): STAT2, IFNG, STAT1, SPI1, OAS1, IRF9, IRF8, JAK2, JAK1, CXCL9, IFNA2, SOCS1, CYBB, PTPN11, ICAM1, IRF2, IFNGR2, GBP1, TAP1, IFNGR1, H4C14, IFNB1, IL1B, EIF2AK2, ISG15, NOS2, IFI6, IRF1, CXCL10, PSMB9, SOCS3, PRKCD, IRF4, HLA-B, IFIT2, CIITA, REG1A

Diagram labels: Cytoplasm; Nucleus; Extracellular space; Plasma membrane
References:
- Raza S et al. (2008) A logic-based diagram of signalling pathways central to macrophage activation. BMC Syst Biol. PMID 18433497